A compound

Properties:
  Formula: C29H28N4
  Exact mass: 432.2314
  Mol weight: 432.56

This compound is Usambarensine.
KEGG compound C09249

Cross-references:
  CAS: 36150-14-8
  PubChem: 11440
  KNApSAcK: C00001779
  NIKKAJI: J146.941J
